Pathway figure: Putative pathway for neurodegeneration in Alzheimer's disease
Paper: The Triggering Receptor Expressed on Myeloid Cells 2: “TREM-ming” the Inflammatory Component Associated with Alzheimer's Disease. Troy T. Rohn. Oxid Med Cell Longev. 2013;2013:860959. PMC3606781, Figure 2

Caption: Putative pathway for neurodegeneration in Alzheimer's disease. According to the beta-amyloid hypothesis, the production of beta-amyloid represents the first step in the entire process following the sequential cleavage of APP by β-secretase and γ-secretase. Beta-amyloid in turn may lead to NFT formation and eventual cell death by promoting oxidative stress and caspase activation through initiation of the mitochondrial-mediated pathway of apoptosis. The activation of caspases results in cleavage of critical cellular proteins including tau, leading to its modification and hyperphosphorylation, a key prerequisite for filament formation. See main text for details.
